Organism: Mycoplasmoides gallisepticum (strain R(low / passage 15 / clone 2)) (Mycoplasma gallisepticum)

Sub-pathway: FMN from riboflavin (ATP route)
Step 1 of 1: Trifunctional protein RibF/MnmA, gene ribF/mnmA (MYCGA1200), UniProt Q7NBZ0, EC 2.7.7.2, 2.7.1.26, 2.8.1.13
  riboflavin + ATP = FMN + ADP + H(+) [RHEA:14357]
  FMN + ATP + H(+) = FAD + diphosphate [RHEA:17237]
  S-sulfanyl-L-cysteinyl-[protein] + uridine(34) in tRNA + AH2 + ATP = 2-thiouridine(34) in tRNA + L-cysteinyl-[protein] + A + AMP + diphosphate + H(+) [RHEA:47032]
  Location: Cytoplasm
  Function: Involved in FAD and FMN biosynthesis.
  Function: Catalyzes the 2-thiolation of uridine at the wobble position (U34) of tRNA, leading to the formation of s(2)U34.

Pathway: FMN biosynthesis (cofactor biosynthesis) in Mycoplasmoides gallisepticum (strain R(low / passage 15 / clone 2)) (Mycoplasma gallisepticum).
